One subsystem of OptFlux repository model iMH805_775, a genome-scale metabolic model of Saccharomyces cerevisiae: 20 reactions.

- L-Alanine + Glyoxylate <=> Glycine + Pyruvate in the cytoplasm. Alanine glyoxylate aminotransferase (EC 2.6.1.44), no gene assigned.
- L-Serine + 5,6,7,8-Tetrahydrofolate <=> Glycine + H2O + 5,10-Methylenetetrahydrofolate in the cytoplasm. glycine hydroxymethyltransferase (EC 2.1.2.1), no gene assigned. PMID 8852837.
- L-Serine <=> Ammonium + Pyruvate in the cytoplasm. L-serine deaminase (EC 4.3.1.17), no gene assigned. PMID 2194168.
- L-Serine + 5,6,7,8-Tetrahydrofolate <=> Glycine + H2O + 5,10-Methylenetetrahydrofolate in the mitochondrion. glycine hydroxymethyltransferase,, mitochondrial (EC 2.1.2.1), no gene assigned. PMID 8852837.
- Glycine + H+ + Lipoamide <=> S-aminomethyldihydrolipoamide + CO2 in the mitochondrion. glycine-cleavage complex (lipoamide), mitochondrial (EC 1.4.4.2), no gene assigned.
- S-aminomethyldihydrolipoamide + 5,6,7,8-Tetrahydrofolate <=> Dihydrolipoamide + 5,10-Methylenetetrahydrofolate + Ammonium in the mitochondrion. glycine-cleavage system (lipoamide), mitochondrial (EC 1.4.4.2), no gene assigned.
- Dihydrolipoamide + Nicotinamide adenine dinucleotide <=> H+ + Lipoamide + Nicotinamide adenine dinucleotide - reduced in the mitochondrion. glycine-cleavage complex (lipoamide), mitochondrial (EC 1.4.4.2), no gene assigned.
- S-Aminomethyldihydrolipoylprotein + 5,6,7,8-Tetrahydrofolate <=> Dihydrolipolprotein + 5,10-Methylenetetrahydrofolate + Ammonium in the mitochondrion. glycine-cleavage complex (lipoylprotein), mitochondrial (EC 1.4.4.2), no gene assigned.
- Dihydrolipolprotein + Nicotinamide adenine dinucleotide <=> H+ + Lipoylprotein + Nicotinamide adenine dinucleotide - reduced in the mitochondrion. glycine-cleavage complex (lipoylprotein), mitochondrial (EC 1.4.4.2), no gene assigned.
- Glycine + H+ + Lipoylprotein <=> S-Aminomethyldihydrolipoylprotein + CO2 in the mitochondrion. glycine-cleavage complex (lipoylprotein), mitochondrial (EC 1.4.4.2), no gene assigned.
- Glycine + Nicotinamide adenine dinucleotide + 5,6,7,8-Tetrahydrofolate <=> CO2 + 5,10-Methylenetetrahydrofolate + Nicotinamide adenine dinucleotide - reduced + Ammonium in the mitochondrion. glycine cleavage system, mitochondrial (EC 1.4.4.2), no gene assigned.
- L-Aspartate 4-semialdehyde + H+ + Nicotinamide adenine dinucleotide - reduced <=> L-Homoserine + Nicotinamide adenine dinucleotide in the cytoplasm. homoserine dehydrogenase (NADH) (EC 1.1.1.3), no gene assigned. PMID 8500624.
- L-Aspartate 4-semialdehyde + H+ + Nicotinamide adenine dinucleotide phosphate - reduced <=> L-Homoserine + Nicotinamide adenine dinucleotide phosphate in the cytoplasm. homoserine dehydrogenase (NADP) (EC 1.1.1.3), no gene assigned. PMID 8500624.
- ATP + L-Homoserine <=> ADP + H+ + O-Phospho-L-homoserine in the cytoplasm. homoserine kinase (EC 2.7.1.39), no gene assigned. PMID 8973190.
- 3-Phospho-D-glycerate + Nicotinamide adenine dinucleotide <=> 3-Phosphohydroxypyruvate + H+ + Nicotinamide adenine dinucleotide - reduced in the cytoplasm. phosphoglycerate dehydrogenase (EC 1.1.1.95), no gene assigned. PMID 12525494.
- 3-Phosphohydroxypyruvate + L-Glutamate <=> 2-Oxoglutarate + O-Phospho-L-serine in the cytoplasm. phosphoserine transaminase (EC 2.6.1.52), no gene assigned. PMID 8017107.
- H2O + O-Phospho-L-serine <=> Phosphate + L-Serine in the cytoplasm. phosphoserine phosphatase (L-serine) (EC 3.1.3.3), no gene assigned. PMID 1326413.
- L-Homocysteine + L-Serine <=> L-Cystathionine + H2O in the cytoplasm. cystathionine beta-synthase (EC 4.2.1.22), no gene assigned. PMID 10766767.
- Nicotinamide adenine dinucleotide phosphate + L-Serine <=> 2-Aminomalonate semialdehyde + H+ + Nicotinamide adenine dinucleotide phosphate - reduced in the cytoplasm. L-serine dehydrogenase, no gene assigned. PMID 12535615.
- 3-Phospho-D-glycerate + Nicotinamide adenine dinucleotide <=> 3-Phosphohydroxypyruvate + H+ + Nicotinamide adenine dinucleotide - reduced in the cytoplasm. phosphoglycerate dehydrogenase (EC 1.1.1.95), no gene assigned. PMID 12525494.

Subsystem: Glycine and Serine Metabolism